MNXR172261: cyanidin 3-O-glucoside 7-O-glucosyltransferase (acyl-glucose)

Reaction: aldehydo-D-glucose (MNXM1364062) + 4-hydroxybenzoate (MNXM164) + H(+) (MNXM1) = 1-O-(4-hydroxybenzoyl)-beta-D-glucose (MNXM146047) + H2O (WATER)
Mass and charge balanced.
Compounds:
- aldehydo-D-glucose (MNXM1364062; chebi:42758), C6H12O6, charge 0, SMILES O=C[C@H](O)[C@@H](O)[C@H](O)[C@H](O)CO
- 4-hydroxybenzoate (MNXM164; chebi:17879), C7H5O3, charge -1, SMILES O=C([O-])C1=CC=C(O)C=C1
- H(+) (MNXM1; mnx:PROTON), H, charge 1, SMILES [H+]
- 1-O-(4-hydroxybenzoyl)-beta-D-glucose (MNXM146047; chebi:145301), C13H16O8, charge 0, SMILES O=C(O[C@@H]1O[C@H](CO)[C@@H](O)[C@H](O)[C@H]1O)C1=CC=C(O)C=C1
- H2O (WATER; mnx:WATER), H2O, charge 0, SMILES [H]O[H]
EC numbers: 2.4.1.300 (cyanidin 3-O-glucoside 7-O-glucosyltransferase (acyl-glucose))

The same reaction in each source database:
- SABIO-RK 14382: H2O + 1-O-4-Hydroxybenzoyl-beta-D-glucose = Glucose + 4-Hydroxybenzoate
